Orchestration of mesenchymal plasticity and immune evasiveness via rewiring of the metabolic program in pancreatic ductal adenocarcinoma
Orchestration of mesenchymal plasticity and immune evasiveness via rewiring of the metabolic program in pancreatic ductal adenocarcinoma. Ari Hashimoto, et al. Front Oncol. 2022;12:1005566. PMC9669439, F2

Metabolic characteristics of PDAC associated with the ARF6-based pathway. The tumor microenvironment (TME) in PDAC is characterized by low vascular density, resulting in severe hypoxia and low nutrient levels. PDAC is also characterized by a dense desmoplastic stroma. In mammals, glucose and glutamine are two of the most abundant nutrients that support cell survival and growth. Oncogenic KRAS mutations induce metabolic reprogramming by triggering the uptake of glucose, leading to increased glycolytic flux, carbon donation to the pentose phosphate pathway and hexosamine biosynthetic pathway, and lactate production driving acidic TME. Glutamine is also used as an energy substrate in the TCA cycle, and maintains the intracellular redox state of PDAC cells in an oncogenic KRAS-driven manner. Double mutations of KRAS/p53 cooperatively promote the expression and activation of the ARF6-AMAP1 pathway, and ARF6 is involved in maintaining the Warburg effect to meet the abnormal nutritional and energy demands of PDAC cells, as well as those required for autophogosome and macropinosome formation. Mutant p53 promotes ARF6 activation via the enhanced expression of mevalonate pathway enzymes, and also intracellular trafficking of ARF6 mediated by geranylgeranylation of RAB11b. TCA, tricarboxylic acid; HK-1/2, hexokinase-1/2; G6P, glucose 6-phosphate; LDH-A, lactate dehydrogenase-A; MCT, monocarboxylate transporter; CA, carbonic anhydrase; Ac-CoA, Acetyl-CoA; ACLY, ATP-citrate lyase; FASN, fatty acid synthase; GLS, glutaminase; GLUD, glutamine dehydrogenase; BCAA, branched-chain amino acid; BCAT, branched-chain amino acid transaminase 1; IDO, indoleamine 2,3-dioxygenase.

Candidate Homo sapiens genes, from OCR of the figure and alias matching: KRAS, ARF6, HK2, HK1, LDHA, FASN, ACLY, GLUD1, BCAT2, BCAT1, GLS, RAB11B, IDO1
Candidate Mus musculus genes, from OCR of the figure and alias matching: Kras, Arf6, Hk2, Hk1, Ldha, Tme, Fasn, Acly, Glud1, Bcat2, Bcat1, Gls, Rab11b, Ido1
